Curated chemical-gene interactions, Comparative Toxicogenomics Database
Organism: Rattus norvegicus

The compound results in decreased activity of protein modified form:
- Txnrd1 (PMID 16618767)

Compound: pelargonidin (MeSH C066957)
